Data on one enzyme class from the literature (BRENDA)
Reaction: 10-deoxysarpagine + NADP+ = vellosimine + NADPH + H+

Natural substrates and products:
- vellosimine + NADPH -> 10-deoxysarpagine + NADP+ (specific for NADPH, may be involved in the conversion of sarpagine type alkaloids); Rauvolfia serpentina [Pfitzner 1983]

Substrates and products:
- 16-epi-vellosimine + NADPH -> ?; Rauvolfia serpentina [Pfitzner 1984]
- deoxyajmalal B + NADPH -> ?; Rauvolfia serpentina [Pfitzner 1984]
- gardneral + NADPH -> ?; Rauvolfia serpentina [Pfitzner 1984]
- geissoschizal + NADPH -> ?; Rauvolfia serpentina [Pfitzner 1983, Pfitzner 1984]
- N-methylgardneral + NADPH -> ?; Rauvolfia serpentina [Pfitzner 1984]
- vellosimine + NADPH -> 10-deoxysarpagine + NADP+; Rauvolfia serpentina [Pfitzner 1984]
- vellosimine + NADPH -> 10-deoxysarpagine + NADP+ (specific for NADPH); Rauvolfia serpentina [Pfitzner 1983]

Cofactors:
- NADPH; Rauvolfia serpentina [Pfitzner 1983]
- NADPH (absolutely specific for NADPH); Rauvolfia serpentina [Pfitzner 1984]

Inhibitors (-):
- 1,10-phenanthroline (1 mM, 71% inhibition); Rauvolfia serpentina [Pfitzner 1984]
- EDTA (1 mM, 77% inhibition); Rauvolfia serpentina [Pfitzner 1984]
- NADP+ (noncompetitive inhibition); Rauvolfia serpentina [Pfitzner 1984]
- neocuproin (1 mM, 65% inhibition); Rauvolfia serpentina [Pfitzner 1984]

KM:
- 0.0167 mM for vellosimine; Rauvolfia serpentina [Pfitzner 1983, Pfitzner 1984]
- 0.02 mM for NADPH; Rauvolfia serpentina [Pfitzner 1983, Pfitzner 1984]
- 0.11 mM for geissoschizal; Rauvolfia serpentina [Pfitzner 1983]

Specific activity:
- 0.00018 µmol/min/mg (vellosimine reduction in cell suspension culture); Vinca herbacea [Pfitzner 1984]
- 0.0006 µmol/min/mg (vellosimine reduction in cell suspension culture); Vinca minor [Pfitzner 1984]
- 0.00096 µmol/min/mg (geissoschizal reduction); Rauvolfia serpentina [Pfitzner 1983]
- 0.0012 µmol/min/mg; Rauvolfia serpentina [Pfitzner 1984]
- 0.0012 µmol/min/mg (vellosimine reduction); Rauvolfia serpentina [Pfitzner 1983]
- 0.013 µmol/min/mg (vellosimine reduction in cell suspension culture); Rauvolfia vomitoria [Pfitzner 1984]
- 0.0156 µmol/min/mg (vellosimine reduction in cell suspension culture); Catharanthus roseus [Pfitzner 1984]
- 0.0192 µmol/min/mg (vellosimine reduction in cell suspension culture); Rauvolfia verticillata [Pfitzner 1984]

Source tissue:
- cell suspension culture; Rauvolfia serpentina, Catharanthus roseus, Rauvolfia vomitoria, Rauvolfia verticillata, Vinca minor, Vinca herbacea [Pfitzner 1983, Pfitzner 1984]

Molecular weight:
- 42000 Da; Rauvolfia serpentina [Pfitzner 1984]
- 42000 Da (gel filtration); Rauvolfia serpentina [Pfitzner 1983]

pH optimum:
- 7.5; Rauvolfia serpentina [Pfitzner 1983]
- 7.6; Rauvolfia serpentina [Pfitzner 1984]

pH range:
- 5-8.5 (50% of maximal activity at pH 6.8 and pH 7.6 respectively); Rauvolfia serpentina [Pfitzner 1984]

Stability:
- highly instable enzyme, in crude extracts, half-life of activity is 25 h at 4°C, 0.25% activity remains after 7 d, activity depends completely on the presence of 2-mercaptoethanol; Rauvolfia serpentina [Pfitzner 1984]

Purification:
- DEAE-cellulose, hydroxylapatite, Matrex gel Green A; Rauvolfia serpentina [Pfitzner 1983]

Enzyme: EC 1.1.1.273: vellosimine dehydrogenase.
Class: Oxidoreductases > Acting on the CH-OH group of donors > With NAD+ or NADP+ as acceptor
KEGG pathways: Biosynthesis of secondary metabolites; Indole alkaloid biosynthesis
MetaCyc pathways: ajmaline and sarpagine biosynthesis
Protein:
- Rauvolfia serpentina, Catharanthus roseus, no activity in Alstonia scholaris, no activity in Carissa macrocarpa, no activity in Catharanthus roseus, no activity in Coleus blumei, no activity in Malus sylvestris, no activity in Nicotiana sylvestris, no activity in Picralima nitida, no activity in Rhazya stricta, no activity in Stemmadenia tomentosa, no activity in Tabernanthe iboga, no activity in Voacanga africana, Rauvolfia verticillata, Rauvolfia vomitoria, Vinca herbacea, Vinca minor [Pfitzner 1983, Pfitzner 1984]

References:
[Pfitzner 1983] Pfitzner, A.; Stoeckigt, J. Vellosimine reductase. A specific enzyme involved in the cell-free biosynthesis of sarpagine type alkaloids (1983), Tetrahedron Lett., 24, 1695-1698.
[Pfitzner 1984] Pfitzner, A.; Krausch, B.; Stoeckigt, J. Characteristics of vellosimine reductase, a specific enzyme involved in the biosynthesis of the Rauwolfia alkaloid sarpagine (1984), Tetrahedron, 40, 1691-1699.